Relations of Homo sapiens ACOT2 in Recon X, through Pathway Commons
The pairs below are inferred automatically from reactions and complexes. Any citations are for those, not for the pair itself.

ACOT2 catalyses a step that follows the step catalysed by ABCD1 [PMID 10092594, 17039367, 18854420]; ABCD3 [PMID 10944470, 11356164]; ACAA1 [PMID 1679347, 10092594, 10944470]; ACAA2 [PMID 7649996, 7775433, 7923814, 9153233, 9469587, 9568246 and 16 more]; ACADM [PMID 2565344, 9153233, 10092594, 10578051, 11013297, 16103133 and 1 more]; ACADS [PMID 2565344, 9153233, 10092594, 10578051, 11013297, 16103133 and 1 more]; ACAT1 [PMID 676035, 9153233, 10092594, 10578051, 10817395, 10944470 and 5 more]; ACOT7 [PMID 9153233, 10092594, 10578051, 10817395, 10944470, 11013297 and 4 more]; ACOX1 [PMID 10092594, 10944470]; ACSL1 [PMID 9153233, 9784915, 10092594, 10479480, 10578051, 10675551 and 8 more]; ACSL3 [PMID 9153233, 9784915, 10092594, 10479480, 10578051, 10675551 and 8 more]; ACSL4 [PMID 9153233, 9784915, 10092594, 10479480, 10578051, 10675551 and 8 more]; ACSL5 [PMID 9153233, 9784915, 10092594, 10479480, 10578051, 10675551 and 8 more]; ADH1A [PMID 9153233, 10092594, 10578051, 10817395, 10944470, 11013297 and 4 more]; ADH1B [PMID 9153233, 10092594, 10578051, 10817395, 10944470, 11013297 and 4 more]; ADH1C [PMID 9153233, 10092594, 10578051, 10817395, 10944470, 11013297 and 4 more]; ADH4 [PMID 9153233, 10092594, 10578051, 10817395, 10944470, 11013297 and 4 more]; ADH5 [PMID 9153233, 10092594, 10578051, 10817395, 10944470, 11013297 and 4 more]; ADH6 [PMID 9153233, 10092594, 10578051, 10817395, 10944470, 11013297 and 4 more]; ADH7 [PMID 9153233, 10092594, 10578051, 10817395, 10944470, 11013297 and 4 more]; ALAS1 [PMID 2263504, 9153233, 10092594, 10578051, 10817395, 10944470 and 5 more]; ALAS2 [PMID 2263504, 9153233, 10092594, 10578051, 10817395, 10944470 and 5 more]; ALDH6A1 [PMID 1527093, 10947204, 11013297]; ALDOB [PMID 1735445, 1988962, 2355017, 6361812, 7892212, 10092594]; ALDOC [PMID 1735445, 1988962, 2355017, 6361812, 7892212, 10092594].
ACOT2 catalyses a step that follows the step catalysed by BCKDHB [PMID 2699399, 9153233, 9665099, 10092594, 10578051, 10817395 and 6 more]; CPT2 [PMID 1528846, 1988962, 9153233, 10092594, 10578051, 10817395 and 6 more]; CRAT [PMID 3759988, 9153233, 10092594, 10578051, 10817395, 10944470 and 6 more]; CS [PMID 9153233, 9933076, 10092594, 10578051, 10817395, 10944470 and 6 more]; ECHS1 [PMID 8188708, 9153233, 10092594, 10578051, 10817395, 10944470 and 6 more]; EHHADH [PMID 10092594, 10944470]; ENPP1 [PMID 1121274, 1679347, 3194209, 6378901, 8241273, 9153233 and 9 more]; ENTPD1 [PMID 7592562, 9153233, 10092594, 10578051, 10817395, 10944470 and 9 more]; ENTPD3 [PMID 7592562, 9153233, 10092594, 10578051, 10817395, 10944470 and 9 more]; ENTPD8 [PMID 7592562, 9153233, 10092594, 10578051, 10817395, 10944470 and 9 more]; GCAT [PMID 2263504, 9153233, 10092594, 10578051, 10712613, 10817395 and 6 more]; GLYAT [PMID 657530, 3707752, 9153233, 10079066, 10092594, 10578051 and 9 more]; GMPS [PMID 1924964, 2009071, 2884217, 7341659, 10843999, 11013297]; GRHPR [PMID 216417, 2537226, 2689175, 6252205, 9038835, 16753811]; HADH [PMID 11013297]; HADHB [PMID 7649996, 7775433, 7923814, 9153233, 9469587, 9568246 and 16 more]; HMGCS2 [PMID 7893153, 9153233, 10092594, 10578051, 10817395, 10944470 and 5 more]; HSD17B4 [PMID 10092594, 10944470]; MCAT [PMID 9153233, 10092594, 10578051, 10817395, 10944470, 11013297 and 5 more]; MCCC1 [PMID 7059658, 9153233, 10092594, 10578051, 10817395, 10944470 and 5 more]; MCCC2 [PMID 7059658, 9153233, 10092594, 10578051, 10817395, 10944470 and 5 more]; MLYCD [PMID 11013297, 12123667, 12955715]; NAGS [PMID 7126172, 8898873, 9153233, 10092594, 10578051, 10817395 and 8 more]; PANK1 [PMID 1121274, 1679347, 3194209, 6378901, 8241273, 9153233 and 9 more]; PANK2 [PMID 1121274, 1679347, 3194209, 6378901, 8241273, 9153233 and 9 more].
ACOT2 catalyses a step that follows the step catalysed by PANK3 [PMID 1121274, 1679347, 3194209, 6378901, 8241273, 9153233 and 9 more]; PANK4 [PMID 1121274, 1679347, 3194209, 6378901, 8241273, 9153233 and 9 more]; SCD [PMID 8076640, 9153233, 9620315, 10092594, 10578051, 10817395 and 6 more]; SCD5 [PMID 8076640, 9153233, 9620315, 10092594, 10578051, 10817395 and 6 more]; SCP2 [PMID 1703300, 9153233, 10092594, 10578051, 10706581, 10817395 and 6 more]; SDS [PMID 34392, 6151837, 7696329, 9153233, 10092594, 10578051 and 10 more]; SLC25A16 [PMID 9153233, 10092594, 10578051, 10817395, 10944470, 11013297 and 5 more]; SPR [PMID 1735445, 1988962, 2355017, 6361812, 7892212, 9153233 and 9 more]; SUCLA2 [PMID 9153233, 9765291, 10092594, 10578051, 10817395, 10944470 and 6 more]; SUCLG1 [PMID 9153233, 9765291, 10092594, 10578051, 10817395, 10944470 and 6 more]; SUCLG2 [PMID 9153233, 9765291, 10092594, 10578051, 10817395, 10944470 and 6 more]; TUBA8 [PMID 8188708, 9153233, 10092594, 10578051, 10817395, 10944470 and 6 more].
ACOT2 catalyses a step that precedes the step catalysed by ACAA1 [PMID 1679347, 3597357, 3821403, 4062874, 6766863, 7487879 and 34 more]; ACAA2 [PMID 3597357, 4062874, 7649996, 7775433, 7923814, 9153233 and 22 more]; ACAD10 [PMID 2565344, 3035565, 7698750, 8276399, 11013297, 12359132 and 2 more]; ACAD11 [PMID 2565344, 3035565, 7698750, 8276399, 11013297, 12359132 and 2 more]; ACAD8 [PMID 2565344, 3035565, 7698750, 8276399, 11013297, 12359132 and 2 more]; ACAD9 [PMID 2565344, 3035565, 7698750, 8276399, 11013297, 12359132 and 2 more]; ACADM [PMID 2565344, 3035565, 7698750, 8276399, 9153233, 9819701 and 14 more]; ACADS [PMID 2565344, 3035565, 7698750, 8276399, 9153233, 10092594 and 13 more]; ACADSB [PMID 2565344, 3035565, 7698750, 8276399, 11013297, 12359132 and 2 more]; ACADVL [PMID 9153233, 10092594, 10578051, 10817395, 10944470, 11013297 and 7 more]; ACAT1 [PMID 676035, 3709573, 5725512, 9153233, 10092594, 10578051 and 13 more]; ACOT4 [PMID 9153233, 10092594, 10578051, 10817395, 10944470, 11013297 and 4 more]; ACOT7 [PMID 9153233, 10092594, 10578051, 10817395, 10944470, 11013297 and 4 more]; ACOT8 [PMID 1121274, 3746130, 6378901, 9153233, 10092594, 10578051 and 8 more]; ACOX1 [PMID 3821403, 7876265, 9827430, 10092594, 10709653, 10944470 and 10 more]; ACOX3 [PMID 1679347, 7487879, 8188243, 10092594, 10944470, 11591435 and 2 more]; ACSL1 [PMID 9153233, 9784915, 10092594, 10479480, 10548543, 10578051 and 11 more]; ACSL3 [PMID 9153233, 9784915, 10092594, 10479480, 10578051, 10675551 and 10 more]; ACSL4 [PMID 9153233, 9784915, 10092594, 10479480, 10578051, 10675551 and 10 more]; ACSL5 [PMID 9153233, 9784915, 10092594, 10479480, 10578051, 10675551 and 10 more]; ACSM1 [PMID 3297476, 9153233, 10092594, 10434065, 10578051, 10817395 and 13 more]; ACSS1 [PMID 4326157, 9153233, 10092594, 10578051, 10817395, 10944470 and 13 more]; ADH1A [PMID 9153233, 10092594, 10578051, 10817395, 10944470, 11013297 and 4 more]; ADH1B [PMID 9153233, 10092594, 10578051, 10817395, 10944470, 11013297 and 4 more]; ADH1C [PMID 9153233, 10092594, 10578051, 10817395, 10944470, 11013297 and 4 more].
ACOT2 catalyses a step that precedes the step catalysed by ADH4 [PMID 9153233, 10092594, 10578051, 10817395, 10944470, 11013297 and 4 more]; ADH5 [PMID 9153233, 10092594, 10578051, 10817395, 10944470, 11013297 and 4 more]; ADH6 [PMID 9153233, 10092594, 10578051, 10817395, 10944470, 11013297 and 4 more]; ADH7 [PMID 9153233, 10092594, 10578051, 10817395, 10944470, 11013297 and 4 more]; ALDH6A1 [PMID 1527093, 6418146, 9153233, 10092594, 10578051, 10817395 and 12 more]; ALDOB [PMID 1735445, 1988962, 2355017, 6361812, 7892212, 10092594 and 1 more]; ALDOC [PMID 1735445, 1988962, 2355017, 6361812, 7892212, 10092594 and 1 more]; BAAT [PMID 9153233, 10092594, 10578051, 10817395, 10884298, 10944470 and 6 more]; BCKDHA [PMID 1429740, 2188967, 2365818, 2914958, 3718468, 7918575 and 19 more]; BCKDHB [PMID 1429740, 2188967, 2365818, 2699399, 2914958, 3718468 and 21 more]; BPGM [PMID 216417, 254224, 2537226, 6252205, 16753811, 28245076 and 1 more]; CPT2 [PMID 1528846, 1988962, 7711730, 9153233, 10092594, 10578051 and 13 more]; CRAT [PMID 3759988, 7654220, 7829107, 9153233, 10092594, 10578051 and 9 more]; CROT [PMID 2005, 7829107, 10092594, 10944470, 11356164, 15060085 and 2 more]; DBT [PMID 1429740, 2188967, 2365818, 2914958, 3718468, 7918575 and 19 more]; DLD [PMID 1429740, 1542694, 2188967, 2365818, 2914958, 3174635 and 30 more]; DLST [PMID 1542694, 2188967, 8076640, 9153233, 9727038, 10092594 and 17 more]; ECHS1 [PMID 9153233, 10092594, 10578051, 10817395, 10944470, 11013297 and 6 more]; EHHADH [PMID 1679347, 7487879, 8188243, 10092594, 10944470, 11591435 and 2 more]; ENPP1 [PMID 1121274, 1679347, 3194209, 6378901, 8241273, 9153233 and 9 more]; ENTPD1 [PMID 7592562, 9153233, 10092594, 10578051, 10817395, 10944470 and 5 more]; ENTPD3 [PMID 7592562, 9153233, 10092594, 10578051, 10817395, 10944470 and 5 more]; ENTPD8 [PMID 7592562, 9153233, 10092594, 10578051, 10817395, 10944470 and 5 more]; GCAT [PMID 3536927, 9153233, 10092594, 10578051, 10712613, 10817395 and 11 more]; GLYAT [PMID 657530, 3707752, 9153233, 10079066, 10092594, 10578051 and 9 more].
ACOT2 catalyses a step that precedes the step catalysed by GMPS [PMID 1924964, 2009071, 2884217, 4073493, 7341659, 9153233 and 10 more]; HADH [PMID 9153233, 10092594, 10578051, 10817395, 10944470, 11013297 and 6 more]; HADHB [PMID 1550553, 3597357, 4062874, 7639525, 7649996, 7775433 and 28 more]; HSD17B4 [PMID 1679347, 3821403, 7487879, 7876265, 8188243, 9827430 and 17 more]; MCAT [PMID 9153233, 10092594, 10578051, 10817395, 10944470, 11013297 and 5 more]; MCCC1 [PMID 7059658, 9153233, 10092594, 10578051, 10817395, 10944470 and 5 more]; MCCC2 [PMID 7059658, 9153233, 10092594, 10578051, 10817395, 10944470 and 5 more]; MIA3 [PMID 216417, 2537226, 6252205, 16753811]; MYO5B [PMID 3597357, 4062874, 10502673, 11013297]; NAGS [PMID 7126172, 8898873, 9153233, 10092594, 10578051, 10817395 and 8 more]; OGDH [PMID 1542694, 8076640, 9153233, 10092594, 10578051, 10817395 and 13 more]; PANK1 [PMID 1121274, 1679347, 3194209, 6378901, 8241273, 9153233 and 9 more]; PANK2 [PMID 1121274, 1679347, 3194209, 6378901, 8241273, 9153233 and 9 more]; PANK3 [PMID 1121274, 1679347, 3194209, 6378901, 8241273, 9153233 and 9 more]; PANK4 [PMID 1121274, 1679347, 3194209, 6378901, 8241273, 9153233 and 9 more]; PCCA [PMID 3460076, 8188292, 11013297]; PCCB [PMID 3460076, 8188292, 11013297]; PDHA1 [PMID 3174635, 9045657, 9153233, 10092594, 10578051, 10817395 and 14 more]; PDHA2 [PMID 3174635, 9045657, 9153233, 10092594, 10578051, 10817395 and 14 more]; PDHB [PMID 3174635, 9045657, 9153233, 10092594, 10578051, 10817395 and 14 more]; PDHX [PMID 1542694, 3174635, 9045657, 9153233, 10092594, 10578051 and 15 more]; PGAM1 [PMID 216417, 254224, 2537226, 6252205, 16753811, 28245076 and 1 more]; PGK1 [PMID 216417, 2537226, 6252205, 16753811]; PGK2 [PMID 216417, 2537226, 6252205, 16753811]; PHGDH [PMID 216417, 2537226, 6252205, 10713460, 16753811].
ACOT2 catalyses a step that precedes the step catalysed by SCD [PMID 8076640, 9153233, 9620315, 10092594, 10578051, 10817395 and 6 more]; SCD5 [PMID 8076640, 9153233, 9620315, 10092594, 10578051, 10817395 and 6 more]; SCP2 [PMID 1703300, 9153233, 10092594, 10578051, 10706581, 10817395 and 6 more]; SLC25A16 [PMID 9153233, 10092594, 10578051, 10817395, 10944470, 11013297 and 5 more]; SLC27A2 [PMID 9784915, 10092594, 10198260, 10479480, 10675551, 10944470 and 6 more]; SPR [PMID 1735445, 1988962, 2355017, 6361812, 7892212, 9153233 and 9 more]; SUCLA2 [PMID 9153233, 9765291, 10092594, 10578051, 10817395, 10944470 and 6 more]; SUCLG1 [PMID 9153233, 9765291, 10092594, 10578051, 10817395, 10944470 and 6 more]; SUCLG2 [PMID 9153233, 9765291, 10092594, 10578051, 10817395, 10944470 and 6 more]; TUBA8 [PMID 3821403, 7876265, 9827430, 10092594, 10709653, 10944470 and 11 more].
ACOT2 controls consumption of D-glycerate [PMID 216417, 2537226, 6252205, 16753811]; Omega-Carboxy-trinor-leukotriene B4 [PMID 11673457]; behenate [PMID 9153233, 10092594, 10578051, 16103133, 16940157]; chenodeoxycholate [PMID 10817395, 10944470, 11454857, 11673457]; chenodeoxycholoyl-CoA [PMID 10817395, 10944470, 11454857, 11673457]; cholate [PMID 10817395, 10944470, 11454857, 11673457]; choloyl-CoA(4-) [PMID 10817395, 10944470, 11454857, 11673457]; coenzyme A(4-) [PMID 9153233, 10092594, 10578051, 10817395, 10944470, 11013297 and 4 more]; icosanoate [PMID 9153233, 10092594, 10578051, 16103133, 16940157]; icosanoyl-CoA [PMID 9153233, 10092594, 10578051, 16103133, 16940157]; octadecanoate [PMID 9153233, 10092594, 10578051, 16103133, 16940157]; palmitoyl-CoA(4-) [PMID 10092594, 16940157]; phytanoyl-CoA(4-) [PMID 10944470]; pristanoyl-CoA [PMID 10944470]; propionate [PMID 11013297]; propionyl-CoA(4-) [PMID 11013297]; stearoyl-CoA(4-) [PMID 9153233, 10092594, 10578051, 16103133, 16940157]; tetracosanoate [PMID 9153233, 10092594, 10578051, 16103133, 16940157]; tetracosanoyl-CoA [PMID 9153233, 10092594, 10578051, 16103133, 16940157].
ACOT2 controls production of 3-phosphonato-D-glycerate(3-) [PMID 216417, 2537226, 6252205, 16753811]; Omega-Carboxy-trinor-leukotriene B4 [PMID 11673457]; all-cis-docosa-7,10,13,16-tetraenoic acid [PMID 10944470]; behenate [PMID 9153233, 10092594, 10578051, 16103133, 16940157]; chenodeoxycholate [PMID 10817395, 10944470, 11454857, 11673457]; chenodeoxycholoyl-CoA [PMID 10817395, 10944470, 11454857, 11673457]; cholate [PMID 10817395, 10944470, 11454857, 11673457]; choloyl-CoA(4-) [PMID 10817395, 10944470, 11454857, 11673457]; coenzyme A(4-) [PMID 9153233, 10092594, 10578051, 10817395, 10944470, 11013297 and 9 more]; hexadecanoic acid [PMID 10092594]; icosanoate [PMID 9153233, 10092594, 10578051, 16103133, 16940157]; icosanoyl-CoA [PMID 9153233, 10092594, 10578051, 16103133, 16940157]; octadecanoate [PMID 9153233, 10092594, 10578051, 16103133, 16940157]; phytanate [PMID 10944470]; pristanic acid [PMID 10944470]; propionate [PMID 11013297]; propionyl-CoA(4-) [PMID 11013297]; stearoyl-CoA(4-) [PMID 9153233, 10092594, 10578051, 16103133, 16940157]; tetracosanoate [PMID 9153233, 10092594, 10578051, 16103133, 16940157]; tetracosanoyl-CoA [PMID 9153233, 10092594, 10578051, 16103133, 16940157].